# The Reactive Oxygen Species Modulator 1 (Romo1) Family (TC 1.A.111)

Transporter Classification Database family. Class 1: Channels/Pores; subclass 1.A: α-Type Channels.

The Reactive Oxygen Species Modulator 1 (Romo1) Family

Zhao et al. 2009 identified a human nuclear gene (named MTGM or ROMO1) that encodes a small (79 aa) integral 2 TMS mitochondrial inner-membrane protein that shows high expression in both human brain tumor cell lines and tumor tissues. The gene is evolutionarily highly conserved, and its orthologs are 100% identical at the amino acid level in all analyzed mammalian species. The gene product is characterized by an unusual tetrad of the GxxxG motif in the transmembrane segment. Overexpression of the MTGM (mitochondrial targeting GxxxG motif) protein results in mitochondrial fragmentation and release of mitochondrial Smac/Diablo to the cytosol with no effect on apoptosis. MTGM-induced mitochondrial fission can be blocked by a dominant negative Drp1 mutant (Drp1-K38A). Overexpression of MTGM also results in inhibition of cell proliferation, stalling of cells in S phase and nuclear accumulation of gamma-H2AX. Knockdown of MTGM by RNA interference induces mitochondrial elongation, an increase of cell proliferation and inhibition of cell death induced by apoptotic stimuli. In conclusion, MTGM is an integral mitochondrial inner-membrane protein that coordinately regulates mitochondrial morphology and cell proliferation (Zhao et al. 2009).

Romo1 is known to regulate mitochondrial ROS production and to act as an essential redox sensor in mitochondrial dynamics. Lee et al. 2018 reported that Romo1 is a mitochondrial ion channel that differs from other identified ion channels. Romo1 is highly conserved with structural features of class II viroporins (virus-encoded nonselective cation channels). Indeed, Romo1 forms a nonselective cation channel with its amphipathic helical transmembrane domain necessary for pore-forming activity. Channel activity was specifically inhibited by Fe2+ ions, an essential transition metal ion in ROS metabolism. Using structural bioinformatics, Lee et al. 2018 designed an experimental data-guided structural model of Romo1 with a rational hexameric structure. They proposed that Romo1 establishes a new category of viroporin-like nonselective cation channels in eukaryotes. A peptide derived from the TMS of Romo1 Is a promising candidate for sepsis treatment and multidrug-resistant bacteria (You et al. 2021).